mannitol-1-phosphate 5-dehydrogenase
EC 1.1.1.17
Class: Oxidoreductases > Acting on the CH-OH group of donors > With NAD+ or NADP+ as acceptor
Systematic name: D-mannitol-1-phosphate:NAD+ 5-oxidoreductase
Also called: hexose reductase; mannitol 1-phosphate dehydrogenase; D-mannitol-1-phosphate dehydrogenase; fructose 6-phosphate reductase

## Reaction
D-mannitol 1-phosphate + NAD+ = D-fructose 6-phosphate + NADH + H+

## Reactions in KEGG
D-Mannitol 1-phosphate + NAD+ <=> D-Fructose 6-phosphate + NADH + H+ (R00758)
D-Mannitol 1-phosphate + NAD+ <=> beta-D-Fructose 6-phosphate + NADH + H+ (R02703)

## Substrates
D-mannitol 1-phosphate; NAD+

## Products
D-fructose 6-phosphate; NADH; H+

## Pathways
Fructose and mannose metabolism (map00051)
Metabolic pathways (map01100)

## Orthologs
mannitol-1-phosphate 5-dehydrogenase (mtlD, K00009): E. coli mtlD

## History
EC 1.1.1.17 created 1961

## References
MARMUR J and HOTCHKISS RD. Mannitol metabolism, a transferable property of pneumococcus. J Biol Chem 214:383-96 (1955) PMID:14367396
Wolfe JB and Kaplan NO. Hexose phosphate and hexose reductase. A. D-Mannitol-1-phosphate dehydrogenase from E. coli. Methods Enzymol 1:346-348 (1955)
WOLFF JB and KAPLAN NO. D-Mannitol 1-phosphate dehydrogenase from Escherichia coli. J Biol Chem 218:849-69 (1956) PMID:13295236
